Pathway figure: Poly (I:C) molecular mechanism of microglia-activated neuronal apoptosis via NLRP3 inflammasome
Paper: Polyinosinic polycytidylic acid (poly I:C) Induces Neuronal Cell Death Through NLRP3-mediated inflammasome in human microglia and neuroinflammation-induced cognitive impairment in mice. Aseel Y Altahrawi, et al. Res Sq. 2025 Aug 26;63(1). PMC12408027, F7
Automatic matches of the figure's words to Homo sapiens gene names (unchecked): IL1A, IL1B, PARP1, COL11A2, PARP2, PARP3, PARP4, PARP6, PARP8, PARP9, PARP10, PARP11, PARP12, PARP14, PARP15, PARP16, TNKS, TNKS2, TIPARP, NLRP3, TNF, IL6, NFKB1, RELA, RELB, REL, NFKB2

Caption: Poly (I:C) binds to the TLR-3 on the microglia surface. This binding activates the intracellular NLRP3 inflammasome, which has a vital role in the cleavage and maturation of proinflammatory cytokines, specifically IL-1β and IL-18. These inflammatory cytokines act as signaling molecules, propagating the inflammatory response and directly impacting neighbouring neurons. In neuronal cells, inflammatory signals trigger the intrinsic apoptotic pathway, which involves the sequential activation of executioner caspases (e.g., Cas-9 and Cas-3). The activation of these caspases leads to neuronal degeneration via apoptosis. Another key molecular mechanism of this apoptosis is the cleavage of PARP (poly-ADP ribose polymerase) into c-PARP. which is shown within the degenerating neurons as a definitive marker for apoptosis. Figure created using Biorender.com
